Organism: Escherichia coli (strain UTI89 / UPEC)

Sub-pathway: N-acetyl-alpha-D-glucosamine 1-phosphate from alpha-D-glucosamine 6-phosphate (route II)
Step 2 of 2: Bifunctional protein GlmU, gene glmU (UTI89_C4282), UniProt Q1R4K5, EC 2.7.7.23, 2.3.1.157
  alpha-D-glucosamine 1-phosphate + acetyl-CoA = N-acetyl-alpha-D-glucosamine 1-phosphate + CoA + H(+) [RHEA:13725]
  N-acetyl-alpha-D-glucosamine 1-phosphate + UTP + H(+) = UDP-N-acetyl-alpha-D-glucosamine + diphosphate [RHEA:13509]
  Cofactors: Mg(2+)
  Location: Cytoplasm
  Function: Catalyzes the last two sequential reactions in the de novo biosynthetic pathway for UDP-N-acetylglucosamine (UDP-GlcNAc). The C-terminal domain catalyzes the transfer of acetyl group from acetyl coenzyme A to glucosamine-1-phosphate (GlcN-1-P) to produce N-acetylglucosamine-1-phosphate (GlcNAc-1-P), which is converted into UDP-GlcNAc by the transfer of uridine 5-monophosphate (from uridine 5-triphosphate), a reaction catalyzed by the N-terminal domain.
  Evidence for the pathway: by sequence model

Sub-pathway: UDP-N-acetyl-alpha-D-glucosamine from N-acetyl-alpha-D-glucosamine 1-phosphate
Step 1 of 1: Bifunctional protein GlmU, gene glmU (UTI89_C4282), UniProt Q1R4K5, EC 2.7.7.23, 2.3.1.157
  alpha-D-glucosamine 1-phosphate + acetyl-CoA = N-acetyl-alpha-D-glucosamine 1-phosphate + CoA + H(+) [RHEA:13725]
  N-acetyl-alpha-D-glucosamine 1-phosphate + UTP + H(+) = UDP-N-acetyl-alpha-D-glucosamine + diphosphate [RHEA:13509]
  Cofactors: Mg(2+)
  Location: Cytoplasm
  Function: Catalyzes the last two sequential reactions in the de novo biosynthetic pathway for UDP-N-acetylglucosamine (UDP-GlcNAc). The C-terminal domain catalyzes the transfer of acetyl group from acetyl coenzyme A to glucosamine-1-phosphate (GlcN-1-P) to produce N-acetylglucosamine-1-phosphate (GlcNAc-1-P), which is converted into UDP-GlcNAc by the transfer of uridine 5-monophosphate (from uridine 5-triphosphate), a reaction catalyzed by the N-terminal domain.
  Evidence for the pathway: by sequence model

Pathway: UDP-N-acetyl-alpha-D-glucosamine biosynthesis (nucleotide-sugar biosynthesis) in Escherichia coli (strain UTI89 / UPEC).
